TNFSF18: pathway-derived functional interactions
Reactome functional interaction network. Organism: Homo sapiens.

TNFSF18 is functionally linked, without direction, to [same complex, shared input] TNFRSF18.